Organism: Escherichia coli K-12 MG1655
Source: RegulonDB 14.5
Regulator type: transcription factor
Targets: 15 genes (0 activated, 15 repressed, 0 both)
Sequences: binding site in capitals, flanks in lower case

Regulated transcription units and genes:
- metK (promoter metKp2, sigma38): metK, methionine adenosyltransferase
    repressor when bound to SAM, site agaattgaccTAAAATAGCCATCCAGatgttaatcc at -14.5 from the transcription start; weak evidence (automated inference based on similarity to consensus sequences). PMID 11448880
    repressor when bound to SAM, site aaatagccatCCAGATGTTAATCCATccataccgat at -2.5 from the transcription start; weak evidence (automated inference based on similarity to consensus sequences). PMID 11448880
- metA (promoter metAp1, sigma32): metA, homoserine O-succinyltransferase
    repressor when bound to SAM, site ggttatcttcAGCTATCTGGATGTCTaaacgtataa at 4.5 from the transcription start; confirmed evidence (automated inference based on similarity to consensus sequences; binding of cellular extracts; binding of purified proteins; gene expression analysis). PMID 11448880, 16515535
    repressor when bound to SAM, site ctggatgtctAAACGTATAAGCGTATgtagtgaggt at 20.5 from the transcription start; confirmed evidence (automated inference based on similarity to consensus sequences; binding of cellular extracts; binding of purified proteins; gene expression analysis). PMID 11448880, 16515535
- metF (promoter metFp, sigma70): metF, 5,10-methylenetetrahydrofolate reductase
    repressor when bound to SAM, site acatctggacGTCTAAACGGATAGATgtgcacaaca at 17.5 from the transcription start; weak evidence (automated inference based on similarity to consensus sequences; high-throughput dna affinity purification (dap) sequencing). PMID 11448880, 34824476
    repressor when bound to SAM, site cttcatctttACATCTGGACGTCTAAacggatagat at 7.5 from the transcription start; weak evidence (automated inference based on similarity to consensus sequences; high-throughput dna affinity purification (dap) sequencing). PMID 11448880, 34824476
    repressor when bound to SAM, site tcatctttacATCTGGACGTCTAAACggatagatgt at 9.5 from the transcription start; weak evidence (automated inference based on similarity to consensus sequences; high-throughput dna affinity purification (dap) sequencing). PMID 11448880, 34824476
    repressor when bound to SAM, site cttttccttcATCTTTACATCTGGACgtctaaacgg at 2.0 from the transcription start; weak evidence (automated inference based on similarity to consensus sequences; high-throughput dna affinity purification (dap) sequencing). PMID 11448880, 34824476
    repressor when bound to SAM, site gcccttcggcTTTTCCTTCATCTTTAcatctggacg at -8.5 from the transcription start; strong evidence (binding of cellular extracts; site mutation; high-throughput dna affinity purification (dap) sequencing). PMID 34824476, 3147373
    repressor when bound to SAM, site ttccttcatcTTTACATCTGGACGTCtaaacggata at 4.5 from the transcription start; strong evidence (binding of cellular extracts; site mutation; high-throughput dna affinity purification (dap) sequencing). PMID 34824476, 3147373
    repressor when bound to SAM, site tctggacgtcTAAACGGATAGATGTGcacaacacaa at 20.5 from the transcription start; strong evidence (binding of cellular extracts; site mutation; high-throughput dna affinity purification (dap) sequencing). PMID 34824476, 3147373
- ahpCF (promoter ahpCp1, sigma70): ahpC, alkyl hydroperoxide reductase, AhpC component; ahpF, alkyl hydroperoxide reductase, AhpF component
    repressor when bound to SAM, site acggaggaagTATAGATGTCCTTGATtaacaccaaa at 27.5 from the transcription start; weak evidence (automated inference based on similarity to consensus sequences). PMID 11448880
    repressor when bound to SAM, site catcgaaaacACGGAGGAAGTATAGAtgtccttgat at 17.5 from the transcription start; weak evidence (automated inference based on similarity to consensus sequences). PMID 11448880
- metC (promoter metCp, sigma70): metC, cystathionine β-lyase / L-cysteine desulfhydrase / alanine racemase
    repressor when bound to SAM; strong evidence (binding of purified proteins). PMID 8729576, 8898382
- metE (promoter metEp): metE, cobalamin-independent homocysteine transmethylase
    repressor when bound to SAM, site ggatgaataaACTTGCCGCCTTCCCTaaattcaaaa at 116.5 from the transcription start; strong evidence (binding of purified proteins). PMID 2543976
    repressor when bound to SAM, site aaccgccaatTATGGATGTGTAAACAtctggacggc at 1.5 from the transcription start; strong evidence (binding of purified proteins). PMID 2543976
- metR (promoter metRp1): metR, DNA-binding transcriptional dual regulator MetR
    repressor when bound to SAM, site ttttgaatttAGGGAAGGCGGCAAGTttattcatcc at -144.5 from the transcription start; strong evidence (binding of purified proteins). PMID 2543976
    repressor when bound to SAM, site gccgtccagaTGTTTACACATCCATAattggcggtt at -29.5 from the transcription start; strong evidence (binding of purified proteins). PMID 2543976
- metR (promoter metRp2): metR, DNA-binding transcriptional dual regulator MetR
    repressor when bound to SAM, site ttttgaatttAGGGAAGGCGGCAAGTttattcatcc at -162.5 from the transcription start; strong evidence (binding of purified proteins). PMID 2543976
    repressor when bound to SAM, site gccgtccagaTGTTTACACATCCATAattggcggtt at -47.5 from the transcription start; strong evidence (binding of purified proteins). PMID 2543976
- metBL (promoter metBp, sigma70): metB, O-succinylhomoserine(thiol)-lyase / O-succinylhomoserine lyase; metL, fused aspartate kinase/homoserine dehydrogenase 2
    repressor when bound to SAM, site tgtccagatgTATTGACGTCCATTAAcacaatgttt at -30.5 from the transcription start; weak evidence (automated inference based on similarity to consensus sequences; gene expression analysis; high-throughput dna affinity purification (dap) sequencing). PMID 11448880, 16515535, 2419307, 34824476
    repressor when bound to SAM, site gaagtttagaTGTCCAGATGTATTGAcgtccattaa at -40.5 from the transcription start; weak evidence (automated inference based on similarity to consensus sequences; gene expression analysis; high-throughput dna affinity purification (dap) sequencing). PMID 11448880, 16515535, 2419307, 34824476
    repressor when bound to SAM, site agtttagatgTCCAGATGTATTGACGtccattaaca at -38.5 from the transcription start; weak evidence (automated inference based on similarity to consensus sequences; gene expression analysis; high-throughput dna affinity purification (dap) sequencing). PMID 11448880, 16515535, 2419307, 34824476
    repressor when bound to SAM, site tacgcaaagaAGTTTAGATGTCCAGAtgtattgacg at -48.5 from the transcription start; weak evidence (automated inference based on similarity to consensus sequences; gene expression analysis; high-throughput dna affinity purification (dap) sequencing). PMID 11448880, 16515535, 2419307, 34824476
    repressor when bound to SAM, site cgcaaagaagTTTAGATGTCCAGATGtattgacgtc at -46.5 from the transcription start; weak evidence (automated inference based on similarity to consensus sequences; gene expression analysis; high-throughput dna affinity purification (dap) sequencing). PMID 11448880, 16515535, 2419307, 34824476
    repressor when bound to SAM, site tcaatctataCGCAAAGAAGTTTAGAtgtccagatg at -56.5 from the transcription start; weak evidence (automated inference based on similarity to consensus sequences; gene expression analysis; high-throughput dna affinity purification (dap) sequencing). PMID 11448880, 16515535, 2419307, 34824476
- metNIQ (promoter metNp, sigma70): metN, L-methionine/D-methionine ABC transporter ATP binding subunit; metI, L-methionine/D-methionine ABC transporter membrane subunit; metQ, L-methionine/D-methionine ABC transporter membrane anchored binding protein
    repressor when bound to SAM, site aacctgattgATTTAGACGTCTGGATgccttaacat at -25.5 from the transcription start; weak evidence (automated inference based on similarity to consensus sequences; a person inferred or reviewed a computer inference of sequence function based on similarity to a consensus sequence.; high-throughput dna affinity purification (dap) sequencing). PMID 16515535, 12169620, 12218041, 34824476, 11448880
    repressor when bound to SAM, site tgatttagacGTCTGGATGCCTTAACatccatttca at -17.5 from the transcription start; weak evidence (automated inference based on similarity to consensus sequences; gene expression analysis; high-throughput dna affinity purification (dap) sequencing). PMID 12169620, 16515535, 34824476, 11448880
- metK (promoter metKp, sigma70): metK, methionine adenosyltransferase
    repressor when bound to SAM, site aaatagccatCCAGATGTTAATCCATccataccgat at -2.5 from the transcription start; weak evidence (automated inference based on similarity to consensus sequences). PMID 11448880
    repressor when bound to SAM, site agaattgaccTAAAATAGCCATCCAGatgttaatcc at -14.5 from the transcription start; weak evidence (automated inference based on similarity to consensus sequences). PMID 11448880
- folE-yeiB (promoter folEp, sigma70): folE, GTP cyclohydrolase 1; yeiB, DUF418 domain-containing protein YeiB
    repressor when bound to SAM, site tttcacttccGTATTTGCATAACGATgttttaacat at 25.5 from the transcription start; strong evidence (automated inference based on similarity to consensus sequences; binding of purified proteins; gene expression analysis). PMID 16515535
    repressor when bound to SAM, site ccgtatttgcATAACGATGTTTTAACatctgctgat at 33.5 from the transcription start; strong evidence (automated inference based on similarity to consensus sequences; binding of purified proteins; gene expression analysis). PMID 16515535
    repressor when bound to SAM, site gcataacgatGTTTTAACATCTGCTGatgaaaggca at 41.5 from the transcription start; strong evidence (automated inference based on similarity to consensus sequences; binding of purified proteins; gene expression analysis). PMID 16515535
    repressor when bound to SAM, site atgttttaacATCTGCTGATGAAAGGcagcggcaat at 49.5 from the transcription start; strong evidence (automated inference based on similarity to consensus sequences; binding of purified proteins; gene expression analysis). PMID 16515535

Regulon: MetJ regulon
MetJ represses the expression of genes involved in biosynthesis and transport of methionine . MetJ belongs to the ribbon-helix-helix family of regulatory proteins. The typical motif of members of this family, the ribbon-helix-helix motif for DNA binding, has been observed in the crystalline structure of MetJ . This motif is composed of a two-stranded antiparallel β-ribbon that lies along the DNA major groove, two outer α-helices that interact with adjacent proteins along the DNA, and two inner β-helices that form the subunit interface . MetJ as a homodimer recognizes and binds to an 8-bp DNA sequence called the met-box, which varies around a perfect palindromic consensus sequence . MetJ finds its target sites rapidly by facilitated diffusion .
Encoded by: metJ
Also called: MetJ
Active forms: MetJ-SAM
Inactive forms: MetJ-adenine, MetJ-MTA, MetJ-S-adenosylmethionine, MetJ-SAM-AdoMet
Effectors that activate it: S-adenosyl-L-methionine
Effectors that inactivate it: adenine, S-methyl-5'-thioadenosine, S-adenosyl-L-methionine, MetJ-S-adenosylmethionine
Effectors bound in the interactions listed: SAM
